Butanoate Metabolism in Homo sapiens
Subsystem of RECON1, a genome-scale metabolic model of Homo sapiens. It holds 3 reactions and 9 genes.

- Butanoyl-CoA + FAD → Crotonoyl-CoA + FADH2 in the mitochondria. Acyl-CoA dehydrogenase (butanoyl-CoA), mitochondrial (EC 1.3.99.3, 1.3.8.1, 1.3.99.-, 1.3.3.6, 1.3.8.7), encoded by ACADS or ACADM or ACAD8 or ACAD9 or ACAD10 or ACADSB or ACAD11. Rhea 24006, 30733; KEGG R01175; MetaNetX MNXR95302.
- Crotonoyl-CoA + H2O ⇌ (R)-3-Hydroxybutyryl-CoA in the mitochondria. 3-hydroxybutyryl-CoA dehydratase, mitochondrial (EC 4.2.1.55), encoded by ECHDC2. MetaNetX MNXR94890.
- (R)-3-Hydroxybutanoate + NAD+ ⇌ Acetoacetate + H+ + NADH in the mitochondria. 3-Hydroxybutanoate:NAD+ oxidoreductase, mitochondria (EC 1.1.1.30), encoded by BDH1 or BDH1 or BDH1. Rhea 20524, 20522; KEGG R01361; MetaNetX MNXR96232.

Genes: ECHDC2, ACADS, ACADM, ACAD8, ACAD9, ACAD10, ACADSB, ACAD11, BDH1